A biochemical reaction

## Equation
ATP + Kanamycin A <=> ADP + Kanamycin A 3'-phosphate

## Compounds
* ATP (C00002, C10H16N5O13P3)
* ADP (C00008, C10H15N5O10P2)
* Kanamycin A (C01822, C18H36N4O11)
* Kanamycin A 3'-phosphate (C03281, C18H37N4O14P)

## Substrate-product pairs
* ATP / ADP (RC00002)
* Kanamycin A / Kanamycin A 3'-phosphate (RC00078)

Name of this reaction: ATP:kanamycin 3'-O-phosphotransferase
KEGG reaction R01888

## Enzymes
* kanamycin kinase (EC 2.7.1.95)

## Cross-references
* RHEA: 24259
